Type: synthetic organic

Targets:
RXFP3 [RXFP3] (agonist; pEC50 7.9; human; PMID 30824200)
RXFP4 [RXFP4] (agonist; pEC50 8.8; human; PMID 30824200)

Ligand: compound 4 [PMID: 30824200]